Reaction: Butanoyl-N-acetylcysteamine + NADP(+) = Crotonyl-N-acetylcysteamine + NADPH
Not balanced or not checked.

The same reaction in each source database:
- SABIO-RK: H+ + NADPH + Crotonyl-N-acetylcysteamine = NADP+ + Butanoyl-N-acetylcysteamine

Names: enoyl-[acyl-carrier-protein] reductase (NADPH, Re-specific)
EC numbers: 1.3.1.39 (enoyl-[acyl-carrier-protein] reductase (NADPH, Re-specific))
Source identifiers: SABIO-RK 13382
MetaNetX MNXR131998
